Reaction: 1-16:1(9Z)-2-lysophosphatidylcholine (MNXM1091650) + (8Z,11Z,14Z,17Z)-eicosatetraenoyl-CoA (MNXM1092947) = Phosphatidylcholine(16:1(9Z)/20:4(8Z,11Z,14Z,17Z)) (MNXM1093741) + CoA (MNXM727276)
Not balanced or not checked.
Compounds:
- 1-16:1(9Z)-2-lysophosphatidylcholine (MNXM1091650; biggM:1agpc161)
- (8Z,11Z,14Z,17Z)-eicosatetraenoyl-CoA (MNXM1092947; biggM:eicos8111417coa)
- Phosphatidylcholine(16:1(9Z)/20:4(8Z,11Z,14Z,17Z)) (MNXM1093741; biggM:pc1619Z203n3)
- CoA (MNXM727276; chebi:57287), C21H32N7O16P3S, charge -4, SMILES CC(C)(COP(=O)([O-])OP(=O)([O-])OC[C@H]1O[C@@H](N2C=NC3=C2N=CN=C3N)[C@H](O)[C@@H]1OP(=O)([O-])[O-])[C@@H](O)C(=O)NCCC(=O)NCCS

The same reaction in each source database:
- BiGG: Coenzyme A + Phosphatidylcholine(16:1(9Z)/20:4(8Z,11Z,14Z,17Z)) = 1-16:1(9Z)-2-lysophosphatidylcholine + (8Z,11Z,14Z,17Z)-eicosatetraenoyl-CoA

Names: 2-lysophosphatidylcholine O-acyl transferase (16:1(9Z)/20:4(8Z,11Z,14Z,17Z))

Source identifiers: BiGG LPCAT_HDE_ETA_sn2_c
MetaNetX MNXR159263
